Pathway: D-alanine biosynthesis
Organism: Halothermothrix orenii (strain H 168 / OCM 544 / DSM 9562)

Class: Amino-acid biosynthesis

Sub-pathway: D-alanine from L-alanine
Step 1 of 1: Alanine racemase, gene alr (Hore_01680), UniProt B8D0W1, EC 5.1.1.1
  L-alanine = D-alanine [RHEA:20249]
  Cofactors: pyridoxal 5'-phosphate
  Function: Catalyzes the interconversion of L-alanine and D-alanine. May also act on other amino acids.
  Evidence for the pathway: by sequence model
